# dextrothyroxine
Type: synthetic organic, approved drug

Targets:
Thyroid hormone receptor-α [THRA] (agonist; human; PMID 6777394)
Thyroid hormone receptor-β [THRB] (agonist; human; PMID 6777394)